One subsystem of Ankrah2021 - Genome scale metabolic model of Drosophila gut microbe Lactobacillus brevis (BioModels MODEL2002040005), a genome-scale metabolic model of Levilactobacillus brevis: 1 reaction and 1 gene.

1. L-Lactaldehyde:NADP+ 1-oxidoreductase, EC 1.1.1.21
   H+ + Methylglyoxal + NADPH → L-Lactaldehyde + NADP+  (cytoplasm)
   Genes: LbDm2_1730

Subsystem: Methylglyoxal Metabolism